MNXR169361: reaction in the MetaNetX namespace

Reaction: 2 oxidized [2Fe-2S]-[ferredoxin] (MNXM1089881) + 2,2-dihydroxyspheroidene (MNXM147702) + H2O (WATER) = 2 reduced [2Fe-2S]-[ferredoxin] (MNXM1089882) + 2-hydroxyspheroidene (MNXM148508) + O2 (MNXM735438)
Not balanced or not checked.
Compounds:
- oxidized [2Fe-2S]-[ferredoxin] (MNXM1089881; rheaG:10000)
- 2,2-dihydroxyspheroidene (MNXM147702; chebi:91223), C41H60O3, charge 0, SMILES COC(C)(C)C(O)(O)/C=C/C(C)=C/C=C/C(C)=C/C=C/C(C)=C/C=C/C=C(C)/C=C/C=C(\C)CC/C=C(\C)CCC=C(C)C
- H2O (WATER; mnx:WATER), H2O, charge 0, SMILES [H]O[H]
- reduced [2Fe-2S]-[ferredoxin] (MNXM1089882; rheaG:10001)
- 2-hydroxyspheroidene (MNXM148508; chebi:91221), C41H60O2, charge 0, SMILES COC(C)(C)C(O)/C=C/C(C)=C/C=C/C(C)=C/C=C/C(C)=C/C=C/C=C(C)/C=C/C=C(\C)CC/C=C(\C)CCC=C(C)C
- O2 (MNXM735438; chebi:15379), O2, charge 0, SMILES O=O

The same reaction in each source database:
- Rhea 49332: 2-hydroxyspheroidene + 2 reduced [2Fe-2S]-[ferredoxin] + O2 + 2 H(+) = 2,2-dihydroxyspheroidene + 2 oxidized [2Fe-2S]-[ferredoxin] + H2O
